Diagramatics representation of the estrogen signal transduction pathway
Development and Evolution of Therapies Targeted to the Estrogen Receptor for the Treatment and Prevention of Breast Cancer. V. Craig Jordan, et al. Steroids. ;72(1):7-25. PMC2566956, F6

A diagramatics representation of the estrogen signal transduction pathway. The ligand estrogen receptor (either alpha or beta) (ER) complex is modulated in its actions by coactivators (CoA) or the unoccupied receptor is neutralized by corepressors (CoR). Overall the pathway can be further modified by phosphorylation of the ER or modulator molecules via growth factor receptor signaling pathways at the cell membrane (and membrane bound ER). These phosphorylation pathways are enhanced in antihormone resistance to allow the ER to promote unregulated gene activation through genomic and tethered mechanisms. This aids survival by preventing cancer cell apoptosis. Previously published in [] and reprinted and adapted with permission.

Possible Homo sapiens genes, matched automatically to the figure's text: FOS, MAPK1, MAPK14, MAPK13, MAPK3, ESR2, MAPK10, FOSL2, JUND, FOSB, AKT3, MAPK9, JUN, FOSL1, MAPK11, MAPK12, AKT1, ESR1, AKT2, JUNB, MAPK8
